Organism: Mus musculus
Source: miRTarBase
Content: experimentally tested microRNA to target interactions; genes are those of the organism named

Weak evidence from HITS-CLIP聽, PMID 24038734 (1):
- Fam120c (family with sequence similarity 120, member C)

microRNA: hsa-miR-6727-3p
